New perspectives on the regulation of germinal center reaction via AvB8- mediated activation of TGFB
New perspectives on the regulation of germinal center reaction via αvβ8- mediated activation of TGFβ. Sébastien This, et al. Front Immunol. 2022;13:942468. PMC9441935, F1

αvβ8 integrins regulate TGFβ bioavailability in the immune system. TGFβ is produced by cells as an inactive complex and must be activated in order to bind to its receptor and signal. (A) Transcription of TGFβ produces a homodimeric propeptide containing the active TGFβ molecule (blue) and the Latent Associated Peptide (LAP; in red). In the endoplasmic reticulum, association with the LTBP or GARP ‘chaperone’ proteins (green) enhances proper folding of the latent complex. In the Golgi apparatus, LAP-TGFβ is cleaved by Furin-like enzymes, but active TGFβ stays non-covalently bound to the LAP and forms the Small Latency Complex or latent TGFβ () (B) Upon secretion, latent TGFβ is sequestered to the ECM through binding of the LTBP or anchored at the plasma membrane by GARP. (C) Binding of αv integrins to the RGD tripeptide motif in the LAP induces the dissociation of TGFβ from the LAP via the recruitment of metalloproteases such as MMP14 (). Alternatively, conformational changes can allow TGFβ binding to its receptor without the release of active TGFβ (). (D) TGFβ binding to the TGFβ receptor induces signaling via the canonical phospho-Smad (pSmad) pathway, or through the alternative MAPK, Small GTPases and PIP3K pathways.
